Transcription factor: Ttf1 (transcription termination factor, RNA polymerase I)
Species: Mus musculus
Database: TRRUST v2
Content: regulatory links found by sentence-based text mining and checked by hand

Activated targets (1):
- Sftpc (surfactant associated protein C): PMID 11733512, 14645514, 16613858
